Candidate Homo sapiens genes, from OCR of the figure and alias matching: WDTC1

Caption: Predicted metabolic pathway for complex type N-glycans in B. thetaiotaomicron. Underlined, enzymes involved in the metabolism of complex type N-glycans; bold arrows, predicted new metabolic pathway; dotted arrows, conventional metabolic pathway; solid arrows, cleavage sites by the N-glycan catabolic enzymes; gray shading, key enzyme involved in the new metabolic pathway for the N-glycans. Fru6P, d-fructose 6-phosphate; Gal, d-galactose; Man, d-mannose; α-Man1P, α-d-mannose 1-phosphate; Man6P, d-mannose 6-phosphate; MFS, major facilitator superfamily; NeuAc, N-acetyl-d-neuraminic acid; SusC, TonB-dependent oligosaccharide transporter; SusD, outer membrane lipoprotein.
Paper: Discovery of β-1,4-d-Mannosyl-N-acetyl-d-glucosamine Phosphorylase Involved in the Metabolism of N-Glycans . Takanori Nihira, et al. J Biol Chem. 2013 Sep 20;288(38):27366-27374. PMC3779731, FIGURE 6
Pathway figure: Predicted metabolic pathway for complex type N-glycans in B
